Caption: The S-Locus Genes of Crucifers, Receptor–Ligand Interactions, and Signal Transduction in the SI Response.(A) Arrangement of SI genes in the Brassica S8 haplotype and structures of their protein products. Arrows above the genes indicate the 5′→3′ orientations of the genes. The extracellular S domains are shown in red, and the kinase domain of SRK is shown in yellow. White bars in the S domains represent 12 conserved Cys residues, and circles indicate glycosylation sites. Black and gray boxes represent the signal sequences in SRK/SLG and SCR, respectively. The blue box represents the SRK transmembrane domain.(B) A model of signal perception and response in the SI response. Molecules that have been shown conclusively to function in SI are shown as closed shapes. SRK is shown spanning the plasma membrane (orange bar) of the stigmatic epidermal cell, with its kinase (red circle) in the cytoplasm and its ectodomain (red crescent) extending into the cell wall (stippled area). SLG and eSRK are shown as crescents in the papillar cell wall. SCR molecules are shown as dimeric molecules in the papillar cell wall, to which they are transferred from the pollen coat of pollen. “Self” SCR (green circles) interacts with the SRK ectodomain and triggers a signaling cascade, whereas “nonself” SCR (purple triangles) does not. ARC1 is shown by a gray box, with red bars indicating arm repeats and a yellow bar indicating the U box. Phosphorylation is indicated by “P” enclosed by a circle. Less-well-defined associations are indicated by a question mark and patterned shape. Thioredoxins (THX) are shown by stippled turquoise boxes that are associated with the SRK kinase domain only in the absence of ligand, although the mode of its interaction with SRK activation is not understood. An inhibitor of SI (stippled blue polygon) is drawn as a possible target for ubiquitination. The possible involvement of additional SRK substrates is shown by a brown striped half-circle associated with the activated SRK kinase domain. The black arrows and question marks indicate unknown components of the SI signal transduction pathway, which is likely to terminate with the modification of the papillar cell membrane or wall at the site of contact with self pollen.(C) Mutations that lead to loss of the SI response in stigmas. The diagram shows mutations in SRK, ARC1, and SLG and their consequences.eSRK, soluble form of the SRK ectodomain; SCR, S-locus Cys-rich protein; SLG, S-locus glycoprotein; SRK, S-locus receptor protein kinase.
Paper: Self-Incompatibility in the Brassicaceae. Aardra Kachroo, et al. Plant Cell. 2002;14(Suppl):s227-s238. PMC151257, F2
Pathway figure: The S-Locus Genes of Crucifers, Receptor–Ligand Interactions, and Signal Transduction in the SI Response.(A) Arrangement of SI genes in the Brassica S8 haplotype and structures of their protein products
